A KEGG ortholog group

Pathways:
  Cholesterol metabolism (map04979)

The ortholog described above: apolipoprotein C-I
KEGG ortholog K22286
Symbol: APOC1

Genes in model organisms:
  Homo sapiens (human): APOC1
  Mus musculus (house mouse): Apoc1
  Rattus norvegicus (rat): Apoc1
  Danio rerio (zebrafish): apoc1

Cross-references:
  GO: 0004859 0060228

References:
  Knott TJ et al. Characterisation of mRNAs encoding the precursor for human apolipoprotein CI. Nucleic Acids Res 12:3909-15 (1984) PMID:6328444
